Left side:
- taurine [taurine zwitterion]: CHEBI:507393; formula C2H7NO3S, charge 0; SMILES [NH3+]CCS(=O)(=O)[O-]
- octadecanoyl-CoA [stearoyl-CoA(4−)]: CHEBI:57394; formula C39H66N7O17P3S, charge -4; SMILES CCCCCCCCCCCCCCCCCC(=O)SCCNC(=O)CCNC(=O)[C@H](O)C(C)(C)COP(=O)([O-])OP(=O)([O-])OC[C@H]1O[C@@H](n2cnc3c(N)ncnc32)[C@H](O)[C@@H]1OP(=O)([O-])[O-]
Right side:
- N-octadecanoyl-taurine [N-stearoyltaurine(1−)]: CHEBI:132047; formula C20H40NO4S, charge -1; SMILES CCCCCCCCCCCCCCCCCC(=O)NCCS(=O)(=O)[O-]
- CoA [coenzyme A(4−)]: CHEBI:57287; formula C21H32N7O16P3S, charge -4; SMILES CC(C)(COP(=O)([O-])OP(=O)([O-])OC[C@H]1O[C@@H](n2cnc3c(N)ncnc32)[C@H](O)[C@@H]1OP(=O)([O-])[O-])[C@@H](O)C(=O)NCCC(=O)NCCS
- H(+) [hydron]: CHEBI:15378; formula H, charge 1; SMILES [H+]
Reaction SMILES (left to right): [NH3+]CCS(=O)(=O)[O-].CCCCCCCCCCCCCCCCCC(=O)SCCNC(=O)CCNC(=O)[C@H](O)C(C)(C)COP(=O)([O-])OP(=O)([O-])OC[C@H]1O[C@@H](N2C=NC3=C2N=CN=C3N)[C@H](O)[C@@H]1OP(=O)([O-])[O-]>>CCCCCCCCCCCCCCCCCC(=O)NCCS(=O)(=O)[O-].CC(C)(COP(=O)([O-])OP(=O)([O-])OC[C@H]1O[C@@H](N2C=NC3=C2N=CN=C3N)[C@H](O)[C@@H]1OP(=O)([O-])[O-])[C@@H](O)C(=O)NCCC(=O)NCCS.[H+]
Status: approved, chemically balanced.

Enzymes curated in Swiss-Prot (1 proteins, 1 organisms):
- Mus musculus (Mouse): Acnat1, Acyl-coenzyme A amino acid N-acyltransferase 1 (A2AKK5; experimental; PMID:17116739)

Literature: PMID:17116739

These participants make up RHEA:50112: taurine + octadecanoyl-CoA = N-octadecanoyl-taurine + CoA + H(+)
Specific form of: a fatty acyl-CoA + taurine = an N-fatty acyl-taurine + CoA + H(+) (RHEA:50092)
